Short-chain dehydrogenase/reductase ARMGADRAFT_1169971 (UniProt A0A2H3CZZ2, HMDBP12741); also called Melleolides biosynthesis cluster protein ARMGADRAFT_1169971

Organism: Armillaria gallica
EC: 1.1.1.-
Specific function: Short-chain dehydrogenase/reductase, part of the gene cluster that mediates the biosynthesis of melleolides, a range of antifungal and phytotoxic polyketide derivatives composed of an orsellinic acid (OA) moiety esterified to various sesquiterpene alcohols (Probable). The first step in melleolides biosynthesis is performed by the delta(6)-protoilludene synthase PRO1 which catalyzes the cyclization of farnesyl diphosphate to protoilludene (PubMed:21148562). The orsellinic acid synthase armB produces OA by condensing acetyl-CoA with 3 malonyl-CoA units in a three-round chain elongation reaction folowed by a C2-C7 ring closure (By similarity). ArmB further catalyzes the trans-esterification of OA to the various sesquiterpene alcohols resulting from the hydroxylation of protoilludene (By similarity). The melleolides cluster also includes 5 cytochrome P450 monooxygenases, 4 NAD(+)-dependent oxidoreductases, one flavin-dependent oxidoreductase, and one O-methyltransferase (By similarity). The cytochrome P450 monooxygenases may be involved in protoilludene hydroxylation to elaborate melleolides with multiple alcohol groups, such as melleolide D, which carries alcohol functionalities at C-4, C-5, C-10, and C-13 (By similarity). The role of the NAD(+)-dependent enzymes remains unknown (By similarity). Numerous melleolides, including arnamial, show 5'-O-methylation of the aromatic moiety which may be catalyzed by the methyltransferase encoded in the cluster (By similarity). The flavin-dependent oxidoreductase might represent the dehydrogenase yielding the aldehyde in position 1 of arnamial and other melleolides (By similarity). Finally, several halogenase localized outside of the cluster, are able to catalyze the transfer of a single chlorine atom to the melleolide backbone, resulting in a 6'-chloromelleolide product (By similarity).
Domains: adh_short (PF00106)

Associated metabolites
Chlorine atom

Gene Ontology
Cellular component: integral to membrane
Molecular function: oxidoreductase activity

References
PMID 29085064, PMID 21376582, PMID 23864890, PMID 26952552, PMID 27592257, PMID 29614282, PMID 31488037, PMID 21148562, PMID 25746621, PMID 30963893, PMID 31746694